Genome-scale metabolic model of Staphylococcus epidermidis ATCC 12228 (BioModels MODEL2012220002): sep00630
Organism: Staphylococcus epidermidis ATCC 12228
30 reactions and 26 genes.

1. 2-dehydro-D-gluconate reductase (NADH)
   H+ + NADH + 2-Dehydro-D-gluconate => D-Gluconate + NAD+  (cytosol)
   Genes: NP_764177.1 or NP_765101.1

2. 2-dehydro-D-gluconate reductase (NADPH), EC 1.1.1.215
   H+ + NADPH + 2-Dehydro-D-gluconate => D-Gluconate + NADP+  (cytosol)
   Genes: NP_764177.1 or NP_765101.1

3. Acetyl-CoA synthetase, EC 6.2.1.1
   Acetate + ATP + CoA => Acetyl-CoA + AMP + Diphosphate  (cytosol)
   Genes: NP_765716.1

4. Acetyl-CoA C-acetyltransferase, EC 2.3.1.9
   2 Acetyl-CoA <=> Acetoacetyl-CoA + CoA  (cytosol)
   Genes: NP_763901.1 or NP_765939.1

5. Acetyl-CoA C-acyltransferase (butanoyl-CoA) (r), EC 2.3.1.16, 2.3.1.9
   Acetyl-CoA + Butanoyl-CoA <=> 3-Oxohexanoyl-CoA + CoA  (cytosol)
   Genes: NP_763901.1 or NP_765939.1

6. Acetyl-CoA C-acyltransferase (hexanoyl-CoA) (r), EC 2.3.1.9
   Acetyl-CoA + Hexanoyl-CoA (n-C6:0CoA) <=> 3-Oxooctanoyl-CoA + CoA  (cytosol)
   Genes: NP_763901.1

7. Acetyl-CoA C-acyltransferase (octanoyl-CoA) (r), EC 2.3.1.16, 2.3.1.9
   Acetyl-CoA + Octanoyl-CoA (n-C8:0CoA) <=> 3-Oxodecanoyl-CoA + CoA  (cytosol)
   Genes: NP_763901.1

8. Acetyl-CoA C-acyltransferase (decanoyl-CoA) (r), EC 2.3.1.9
   Acetyl-CoA + Decanoyl-CoA (n-C10:0CoA) <=> 3-Oxododecanoyl-CoA + CoA  (cytosol)
   Genes: NP_763901.1

9. Acetyl-CoA C-acyltransferase (dodecanoyl-CoA) (r), EC 2.3.1.16, 2.3.1.9
   Acetyl-CoA + Dodecanoyl-CoA (n-C12:0CoA) <=> 3-Oxotetradecanoyl-CoA + CoA  (cytosol)
   Genes: NP_763901.1

10. Acetyl-CoA C-acyltransferase (tetradecanoyl-CoA) (r), EC 2.3.1.155, 2.3.1.16, 2.3.1.9
   Acetyl-CoA + Tetradecanoyl-CoA (n-C14:0CoA) <=> 3-Oxohexadecanoyl-CoA + CoA  (cytosol)
   Genes: NP_763901.1

11. Citrate synthase, EC 2.3.3.1, 2.3.3.16, 2.3.3.3
   Acetyl-CoA + H2O + Oxaloacetate => Citrate + CoA + H+  (cytosol)
   Genes: NP_764926.1

12. Aconitate hydratase, EC 4.2.1.3
   Citrate <=> Isocitrate  (cytosol)
   Genes: NP_764587.1

13. Alcohol dehydrogenase (methanol), EC 1.1.1.244
   Formaldehyde + H+ + NADH => Methanol + NAD+  (cytosol)
   Genes: NP_764571.1

14. Glycine hydroxymethyltransferase, reversible, EC 2.1.2.1
   L-Serine + 5,6,7,8-Tetrahydrofolate <=> Glycine + H2O + 5,10-Methylenetetrahydrofolate  (cytosol)
   Genes: NP_765265.1

15. Glycine-cleavage complex, EC 1.4.4.2
   Glycine + H+ + Lipoylprotein S2X => CO2 + S Aminomethyldihydrolipoylprotein CH6NS2X  (cytosol)
   Genes: NP_764775.1 and NP_764776.1

16. Glycine cleavage complex, EC 2.1.2.10
   5,6,7,8-Tetrahydrofolate + S Aminomethyldihydrolipoylprotein CH6NS2X => 5,10-Methylenetetrahydrofolate + Ammonium + Dihydrolipolprotein H2S2X  (cytosol)
   Genes: NP_764151.1 and NP_764777.1

17. Glycine-cleavage complex, EC 1.8.1.4
   NAD+ + Dihydrolipolprotein H2S2X => H+ + NADH + Lipoylprotein S2X  (cytosol)
   Genes: NP_764349.1 or NP_764754.1

18. Glycine Cleavage System, EC 1.8.1.4, 2.1.2.10, 1.4.4.2
   Glycine + NAD+ + 5,6,7,8-Tetrahydrofolate => CO2 + 5,10-Methylenetetrahydrofolate + NADH + Ammonium  (cytosol)
   Genes: NP_764777.1

19. Glutamine synthetase, EC 6.3.1.2
   ATP + L-Glutamate + Ammonium => ADP + L-Glutamine + H+ + Phosphate  (cytosol)
   Genes: NP_764542.1

20. Glycolate dehydrogenase (NAD), EC 1.1.1.26, 1.1.1.29, 1.1.1.79
   Glyoxylate + H+ + NADH => Glycolate + NAD+  (cytosol)
   Genes: NP_764177.1 or NP_765101.1

21. Glycolate dehydrogenase (NADP), EC 1.1.1.79
   Glyoxylate + H+ + NADPH => Glycolate + NADP+  (cytosol)
   Genes: NP_764177.1 or NP_765101.1

22. Hydroxypyruvate reductase (NADH), EC 1.1.1.26, 1.1.1.29, 1.1.1.81
   H+ + Hydroxypyruvate + NADH => (R)-Glycerate + NAD+  (cytosol)
   Genes: NP_764177.1 or NP_765101.1 or NP_765434.1

23. Glycerate kinase, EC 2.7.1.31
   ATP + (R)-Glycerate => 3-Phospho-D-glycerate + ADP + H+  (cytosol)
   Genes: NP_764079.1 or NP_765554.1

24. Glycerate kinase, EC 2.7.1.165, 2.7.1.31
   ATP + (R)-Glycerate => D-Glycerate 2-phosphate + ADP + H+  (cytosol)
   Genes: NP_764079.1

25. Hydroxypyruvate reductase (NADPH), EC 1.1.1.-, 1.1.1.79, 1.1.1.81
   H+ + Hydroxypyruvate + NADPH => (R)-Glycerate + NADP+  (cytosol)
   Genes: NP_764177.1 or NP_765101.1

26. Pyruvate dehydrogenase, EC 1.2.1.-, 1.2.1.51, 1.2.4.1, 1.8.1.4, 2.3.1.12
   CoA + NAD+ + Pyruvate => Acetyl-CoA + CO2 + NADH  (cytosol)
   Genes: (NP_763632.1 and NP_764346.1) or (NP_764347.1 and NP_764348.1 and NP_764349.1)

27. Pyruvate dehydrogenase (dihydrolipoamide dehydrogenase) reversible, EC 1.8.1.-, 1.8.1.4
   NAD+ + Dihydrolipoamide => H+ + NADH + Lipoamide  (cytosol)
   Genes: NP_764349.1 or NP_764754.1

28. Phosphoglycolate phosphatase, EC 3.1.3.18
   2-Phosphoglycolate + H2O => Glycolate + Phosphate  (cytosol)
   Genes: NP_763877.1 or NP_763898.1 or NP_765450.1

29. Catalase, EC 1.11.1.21, 1.11.1.6
   2 Hydrogen peroxide => 2 H2O + O2  (cytosol)
   Genes: NP_764571.1

30. Aminomethyltransferase, EC 2.1.2.10
   5-Formyltetrahydrofolate + H+ => H2O + 5,10-Methenyltetrahydrofolate  (cytosol)
   Genes: NP_764777.1